MNXR192621: CMP-N-acetylneuraminate:alpha-N-acetylneuraminyl-2,3-beta-D-galactoside alpha-2,8-N-acetylneuraminyltransferase

Reaction: CMP + a ganglioside GT1a (d18:1(4E)) = CMP-N-acetyl-beta-neuraminate + GD1a
Not balanced or not checked.
Compounds:
- CMP (MNXM1103302; chebi:60377), C9H12N3O8P, charge -2, SMILES NC1=NC(=O)N([C@@H]2O[C@H](COP(=O)([O-])[O-])[C@@H](O)[C@H]2O)C=C1
- a ganglioside GT1a (d18:1(4E)) (MNXM5618; chebi:78447), C78H127N5O47*, charge -3, SMILES [*]C(=O)N[C@@H](CO[C@@H]1O[C@H](CO)[C@@H](O[C@@H]2O[C@H](CO)[C@H](O[C@@H]3O[C@H](CO)[C@H](O)[C@H](O[C@@H]4O[C@H](CO)[C@H](O)[C@H](O[C@]5(C(=O)[O-])C[C@H](O)[C@@H](NC(C)=O)[C@H]([C@H](O)[C@@H](CO)O[C@]6(C(=O)[O-])C[C@H](O)[C@@H](NC(C)=O)[C@H]([C@H](O)[C@H](O)CO)O6)O5)[C@H]4O)[C@H]3NC(C)=O)[C@H](O[C@]3(C(=O)[O-])C[C@H](O)[C@@H](NC(C)=O)[C@H]([C@H](O)[C@H](O)CO)O3)[C@H]2O)[C@H](O)[C@H]1O)[C@H](O)/C=C/CCCCCCCCCCCCC
- CMP-N-acetyl-beta-neuraminate (MNXM1103953; chebi:57812), C20H29N4O16P, charge -2, SMILES CC(=O)N[C@H]1[C@H]([C@H](O)[C@H](O)CO)O[C@](OP(=O)([O-])OC[C@H]2O[C@@H](N3C=CC(N)=NC3=O)[C@H](O)[C@@H]2O)(C(=O)[O-])C[C@@H]1O
- GD1a (MNXM1105969; seedM:cpd02999), C67H111N4O39*, charge -2, SMILES [*]C(=O)N[C@@H](CO[C@@H]1O[C@H](CO)[C@@H](O[C@@H]2O[C@H](CO)[C@H](O[C@@H]3O[C@H](CO)[C@H](O)[C@H](O[C@@H]4O[C@H](CO)[C@H](O)[C@H](O[C@]5(C(=O)[O-])C[C@H](O)[C@@H](NC(C)=O)[C@H]([C@H](O)[C@H](O)CO)O5)[C@H]4O)[C@H]3NC(C)=O)[C@H](O[C@]3(C(=O)[O-])C[C@H](O)[C@@H](NC(C)=O)[C@H]([C@H](O)[C@H](O)CO)O3)[C@H]2O)[C@H](O)[C@H]1O)[C@H](O)/C=C/CCCCCCCCCCCCC
EC numbers: 2.4.99.-; 2.4.99.8 (Transferred entry: 2.4.3.8)

The same reaction in each source database:
- ModelSEED rxn03184 (CMP-N-acetylneuraminate:alpha-N-acetylneuraminyl-2,3-beta-D-galactoside alpha-2,8-N-acetylneuraminyltransferase; CMP-N-acetylneuraminate:alpha-N-acetylneuraminyl-2,3-beta-D-; R04660; galactoside alpha-2,8-N-acetylneuraminyltransferase): CMP-N-acetylneuraminate + GD1a = CMP + H+ + GT1a
